SEC11 (SGD:S000001461)
Organism: Saccharomyces cerevisiae S288C
Type: Gene Ontology causal activity model

Annotated activities:
- SEC11 acts in protein targeting to ER [mutant phenotype: PMID 3283143]
- SEC11 acts in protein maturation [mutant phenotype: PMID 3283143]
- SEC11 has peptidase activity [mutant phenotype: PMID 10206957]
Other statements:
- SEC11 (located in endoplasmic reticulum) [direct assay: PMID 11058593]
- SEC11 (part of signal peptidase complex) [direct assay: PMID 8910564]